Equation: 2,3-dihydroxybenzoate + holo-[ACP] + ATP = 2,3-dihydroxybenzoyl-[ACP] + AMP + diphosphate
Left side:
- 2,3-dihydroxybenzoate: CHEBI:36654; formula C7H5O4, charge -1; SMILES O=C([O-])c1cccc(O)c1O
- holo-[ACP]: GENERIC:9685; reactive part O-(pantetheine-4'-phosphoryl)-L-serine residue (CHEBI:64479)
- ATP [ATP(4−)]: CHEBI:30616; formula C10H12N5O13P3, charge -4; SMILES Nc1ncnc2c1ncn2[C@@H]1O[C@H](COP(=O)([O-])OP(=O)([O-])OP(=O)([O-])[O-])[C@@H](O)[C@H]1O
Right side:
- 2,3-dihydroxybenzoyl-[ACP]: GENERIC:19024; reactive part O-[S-2,3-dihydroxybenzoylpantetheine-4'-phosphoryl]-L-serine residue (CHEBI:90610)
- AMP [adenosine 5'-monophosphate(2−)]: CHEBI:456215; formula C10H12N5O7P, charge -2; SMILES Nc1ncnc2c1ncn2[C@@H]1O[C@H](COP(=O)([O-])[O-])[C@@H](O)[C@H]1O
- diphosphate [diphosphate(3−)]: CHEBI:33019; formula HO7P2, charge -3; SMILES O=P([O-])([O-])OP(=O)([O-])O
Reaction SMILES (left to right): O=C([O-])C1=CC=CC(O)=C1O.*N[C@@H](COP(=O)([O-])OCC(C)(C)[C@@H](O)C(=O)NCCC(=O)NCCS)C(*)=O.NC1=NC=NC2=C1N=CN2[C@@H]1O[C@H](COP(=O)([O-])OP(=O)([O-])OP(=O)([O-])[O-])[C@@H](O)[C@H]1O>>*N[C@@H](COP(=O)([O-])OCC(C)(C)[C@@H](O)C(=O)NCCC(=O)NCCSC(=O)C1=C(O)C(O)=CC=C1)C(*)=O.NC1=NC=NC2=C1N=CN2[C@@H]1O[C@H](COP(=O)([O-])[O-])[C@@H](O)[C@H]1O.O=P([O-])([O-])OP(=O)([O-])O
Status: approved, chemically balanced.

Enzymes curated in Swiss-Prot (4 proteins, 4 organisms):
- Escherichia coli (strain K12): entE (P10378; experimental; PMID:10688898, PMID:16567620, PMID:19852513, PMID:20359185, PMID:20845982, PMID:2531000)
- Bacillus subtilis (strain 168): dhbE (P40871; by similarity)
- Escherichia coli O157:H7: entE (Q8XBV3; by similarity)
- Vibrio cholerae serotype O1 (strain ATCC 39315 / El Tor Inaba N16961): vibE (O07899; by similarity)

Literature: PMID:9214294, PMID:11112537, PMID:21166461, PMID:9371453, PMID:20359185, PMID:10688898, PMID:11112781

Enzyme classification: EC 6.2.1.71, 2,3-dihydroxybenzoate--[aryl-carrier protein] ligase
Gene Ontology function: GO:0008668 2,3-dihydroxybenzoate--[aryl-carrier protein] ligase activity
Cross-references: MetaCyc RXN-19445; MetaCyc RXN-19447; MetaCyc RXN-19448; MetaCyc RXN-19450; KEGG R12777
Comment: Multi-step reaction: RHEA:20229 and RHEA:48604
Rhea entry RHEA:61652.
